# NR3C1
Organism: Homo sapiens

Complexes listed under this subunit:
NR3C1/STAT5A: NR3C1, STAT5A [SIGNOR]
NR3C1 x2, PPARGC1A [PDB; PDB:7prw, PDB:7prx, PDB:7prv]
HNRNPU-NR3C1 complex: NR3C1, HNRNPU [CORUM, Compleat; PMID 9353307]
NR3C1 x2 [PDB; PDB:6cfn, PDB:5emp, PDB:5e6b, PDB:6x6e, PDB:5cbz, PDB:6x6d, PDB:5cby, PDB:5cbx]